Predicted human protein complexes, hu.MAP 2.0, confidence level 5 of 5 (1 is the highest)

Complex 04661: PIK3C3, PIK3R4, MTCL3, BECN1, NRBF2, ATG14
Complex 04662: EPB41L3, EPB41L2, CEP164, KRT222, EPB41, RBM33
Complex 04664: RAD51AP1, WDR48, USP1
Complex 04673: KLHL15, CER1
Complex 04683: ICAM4, MPPE1
Complex 04689: MCRIP1, NUFIP2, ATXN2, LSM12
Complex 04691: ITPRIPL1, FAM193B, DOLPP1, NBEAL1, TGFBR3, ORMDL2, GPR183, TSHZ3, TMED8, SULF1, SMDT1, P2RX1, GPC3, SDC2, GPC1, GPC6, GPC4, SDC4
Complex 04692: TMEM245, METTL9, TMEM68, LYPD6, S1PR5
Complex 04693: TM2D2, TM2D3
Complex 04694: ABHD16A, SCNN1D
Complex 04696: FAHD2A, BOLA3
Complex 04697: PPP2R3C, CEP350, CEP131, FAM81B, C2CD3, PCNT, NIN
Complex 04705: RPUSD4, NUP43, ERCC4, DDX28, DDX4, XPA
Complex 04727: FCSK, KLK5
Complex 04731: DNAJC21, PTRH1, RCN1
Complex 04735: PCDHGB3, DCUN1D3, PCDHGC3, GRTP1, ASB2
Complex 04736: COMTD1, USP28, MIGA1, IFRD1, WAPL
Complex 04737: PPP1R35, DCP1A, PNRC1, MARF1, DCP1B, GLDN, EDC4, DDX6, PIM1, EDC3, DCP2
Complex 04742: PRPF31, ELAC2, UTP25, SNU13
Complex 04749: GALNT12, GALNT4, PIANP
Complex 04758: MTG2, PREP
Complex 04761: UBQLN2, NUDCD2, DDX3Y, ZMYM3, COA7
Complex 04766: RNASET2, MAN2B1, HACL1, ACSF2, RAP1B, GBA1
Complex 04767: DGKH, LINC01587
Complex 04770: TCP11L2, MFSD4B, ATP1B4, TUBA3D, ATP1A4, HYCC1, PGAP6, CHRM3, P2RY8, NOCT
Complex 04772: GTF2B, PRB1, CST2
Complex 04774: DDX19A, MIF4GD, DDX25, CTIF
Complex 04776: RHBDL1, MAGI2
Complex 04777: C1orf50, GSTO2, AHCY
Complex 04782: LYPLA2, SHMT1, PRCP, OAT
Complex 04784: HSP90AB1, MAP2K2, CDK11A, STK32C, FKBP5, MYLK4, CAPN3, SMYD3, PSKH2, AFF3, CDK9, AGO3, CDK7, AKT3, ITK, BTK, HSP90AA5P, HSP90AB4P, HSP90AB2P, HSP90AB3P, HSP90AA4P
Complex 04785: STAMBPL1, PIK3C2A, SMOC2, GTSE1
Complex 04787: KLHL18, NUDCD3, KLHL25, ENC1
Complex 04788: EIF5A, DOHH, PAH
Complex 04789: KIAA1671, SIPA1L3, RNF187, ZBTB49, ZNF140, DCAF13, GIGYF1, SH2B2, RIMS4, WDR83, LHX9, EXO1, ZHX1
Complex 04790: EID2, KERA
Complex 04791: KCTD15, NSMF
Complex 04792: TRAF7, STX1A, OIP5
Complex 04797: ITPRIPL1, FAM193B, TGFBR3, ORMDL2, GPR183, TSHZ3, SMDT1, GPC3, GPC1, GPC6, GPC4, SDC4
Complex 04801: AGBL5, TPCN2